Protein: Agtr1
Species: Rattus norvegicus
Database: PhosphoSitePlus regulatory sites
Protein type: GPCR, family 1; Membrane protein, integral; Membrane protein, multi-pass; Receptor, GPCR
UniProt: P25095

Modified sites with a known effect (7):
- Y319 phosphorylation: YFLQLLKyIPPKAKS | function: activity, induced; molecular association, regulation | protein binding: EGFR (induced) | note: AT1-EGFR interaction is inhibited by dominant negative SHP-2. Y319 phosphorylation increased angiotensin II induced proliferation. | PMID 12522132
- S331 phosphorylation: AKSHSSLsTKMSTLS | function: activity, induced | PMID 16831865
- T332 phosphorylation: KSHSSLStKMSTLSY | function: molecular association, regulation | protein binding: ARRB2 (induced) | note: BRET | PMID 29146594
- S335 phosphorylation: SSLSTKMsTLSYRPS | function: molecular association, regulation | protein binding: ARRB2 (induced) | note: BRET | PMID 29146594
- T336 phosphorylation: SLSTKMStLSYRPSD | function: molecular association, regulation | protein binding: ARRB2 (induced) | note: BRET | PMID 29146594
- S338 phosphorylation: STKMSTLsYRPSDNM | function: activity, induced; molecular association, regulation | protein binding: ARRB2 (induced) | note: BRET | PMID 16831865; 29146594
- S348 phosphorylation: PSDNMSSsAKKPASC | function: activity, induced | PMID 16831865
